alpha-amanitin biosynthetic gene cluster (FunBGCs FBGC00490)

Organism: Galerina marginata CBS 339.88
Core enzymes: none

Genes, in cluster order
- GmP450-29 (GALMADRAFT_1044748; KDR68414.1; 495 aa, -): cytochrome P450 monooxygenase GmP450-29

References: PMID 35533275, doi:10.1073/pnas.2201113119